Caption: Comprehensive overview of citrate and malate metabolic pathways and transport in fruit cells (modified from Etienne et al., [5]). Aco, aconitase; ACL, ATP-citrate lyase; CS, citrate synthase; ICL, isocitrate lyase; IDH, isocitrate dehydrogenase; MS, malate synthase; NAD-MDH, NAD-malate dehydrogenase; NAD-ME, NAD-malic enzyme; NADP-IDH, NADP-isocitrate dehydrogenase; NADP-ME, NADP-malic enzyme; PEPCK, phosphoenolpyruvate carboxykinase; V-ATPase, vacuolar H+-adenosine triphosphatase; V-PPase, vacuolar H+-pyrophosphatase. The larger black arrows indicate the favored direction of reversible reactions
Paper: Molecular orchestration of malate and citrate metabolism: regulatory networks governing organic acid dynamics and fruit quality attributes. Bei-Ling Fu, et al. Hortic Res. 2026 Feb;13(2). PMC12903474, F1
Pathway figure: Comprehensive overview of citrate and malate metabolic pathways and transport in fruit cells (modified from Etienne et al
